Curated chemical-gene interactions, Comparative Toxicogenomics Database
Organism: organism not stated

The compound results in increased expression of protein:
- CYP1A1 (PMID 10029692)

Compound: YH 439 (MeSH C098009)
